MNXR181875: aldehyde dehydrogenase [NAD(P)+]

Reaction: (8Z,11Z,14Z)-eicosatrienoate + NADPH = abieta-7,13-dien-18-al + NADP(+) + H2O
Not balanced or not checked.
EC numbers: 1.2.1.5 (aldehyde dehydrogenase [NAD(P)(+)])

The same reaction in each source database:
- ModelSEED rxn36564 (aldehyde dehydrogenase [NAD(P)+]; ALDEHYDE-DEHYDROGENASE-NADORNOP+-RXN.c.metaexp.CPD-8120_CPD-8693_NADP_NADPH; ALDH; aldehyde:NAD(P)+ oxidoreductase): H2O + NADP + 2 H+ + Abietal = NADPH + 8,11,14-Icosatrienoate
